Organism: Schizosaccharomyces pombe (strain 972 / ATCC 24843) (Fission yeast)

Sub-pathway: S-adenosylmethioninamine from S-adenosyl-L-methionine
Step 1 of 1: S-adenosylmethionine decarboxylase proenzyme, gene spe2, UniProt Q9P7E3, EC 4.1.1.50
  S-adenosyl-L-methionine + H(+) = S-adenosyl 3-(methylsulfanyl)propylamine + CO2 [RHEA:15981]
  Cofactors: pyruvate

Pathway: S-adenosylmethioninamine biosynthesis (amine and polyamine biosynthesis) in Schizosaccharomyces pombe (strain 972 / ATCC 24843) (Fission yeast).
